NsrR regulon
Acetobacter pasteurianus IFO 3283-01, RegPrecise 3

Biological process: Nitrosative stress response
Effector: Nitric oxide
Regulator family: Rrf2
Regulator locus tag: APA01_05530
Regulog: NsrR - Rhodospirillales
Regulator type: Transcription factor
Regulation mode: repressor
Size: 3 genes in 3 operons
Method: comparative genomics reconstruction; positions are relative to the first gene's start codon

Regulated operons:
Operon nsrR
  Site: GATGTGTTTTTAAGGCATC at -31 (score 4.9)
  nsrR (APA01_05530): Nitrite-sensitive transcriptional repressor NsrR
Operon PF04343
  Site: GATGCCTTAAAAACACATC at -69 (score 4.9)
  PF04343 (APA01_05520): protein of unknown function DUF488
Operon hmp
  Site: GATGCATCGCATTGACACC at 22 (score 4.4)
  hmp (APA01_21890): Flavohemoprotein (Hemoglobin-like protein) (Flavohemoglobin) (Nitric oxide dioxygenase) (EC 1.14.12.17)
